Reaction: H+ + NADPH + O2 + Geissoschizine <-> 2 H2O + NADP+ + Polyneuridine aldehyde (SABIO-RK)

Gelsemium sempervirens: With reduced flavin or flavoprotein as one donor, and incorporation of one atom of oxygen (EC 1.14.14), SBE (P0DO14). Source: Sarpagan bridge enzyme has substrate-controlled cyclization and aromatization modes (PMID 29942076).
  NADPH + Geissoschizine + O2 + H+ => H2O + NADP+ + Polyneuridine aldehyde; tissue root; rate law Michaelis-Menten; recombinant; 30 °C; concentration(Geissoschizine) 0 to 0.0003 M, concentration(unknown compound) 1 mg/ml, Vmax 4.49e-12 ± 2.2e-13 mol s^-1 g^-1, concentration(NADPH) 0.0002 M, Km(Geissoschizine) 3.529e-05 ± 2.634e-06 M
Rauvolfia serpentina: With reduced flavin or flavoprotein as one donor, and incorporation of one atom of oxygen (EC 1.14.14), SBE1 (P0DO13). Source: Sarpagan bridge enzyme has substrate-controlled cyclization and aromatization modes (PMID 29942076).
  H+ + Geissoschizine + NADPH + O2 => Polyneuridine aldehyde + H2O + NADP+; tissue root; rate law Michaelis-Menten; recombinant; 30 °C; Km(Geissoschizine) 2.25e-05 ± 2.875e-06 M, Vmax 2.408e-11 ± 7.45e-13 mol s^-1 g^-1, concentration(NADPH) 0.0002 M, concentration(Geissoschizine) 0 to 0.0003 M, concentration(unknown compound) 1 mg/ml